MNXR154743: Metabolism (Formation/Degradation) of ArgSerSer

Reaction: 2 L-serine (MNXM737787) + L-arginine (MNXM739527) = Arginyl-Seryl-Serine (MNXM744634) + 2 H2O (WATER)
Mass and charge balanced.
Compounds:
- L-serine (MNXM737787; chebi:33384), C3H7NO3, charge 0, SMILES [NH3+][C@@H](CO)C(=O)[O-]
- L-arginine (MNXM739527; chebi:32682), C6H15N4O2, charge 1, SMILES NC(=[NH2+])NCCC[C@H]([NH3+])C(=O)[O-]
- Arginyl-Seryl-Serine (MNXM744634; biggM:argserser), C12H25N6O6, charge 1, SMILES NC(=[NH2+])NCCC[C@@H](N)C(=O)N[C@@H](CO)C(=O)N[C@H](CO)C(=O)O
- H2O (WATER; mnx:WATER), H2O, charge 0, SMILES [H]O[H]

The same reaction in each source database:
- BiGG ARGSERSERr (Metabolism (Formation/Degradation) of ArgSerSer): L-Arginine + 2 L-Serine = 2 H2O H2O + Arginyl-Seryl-Serine
- VMH ARGSERSERr: 2 Water + Arginyl-Seryl-Serine => 2 L-serine + L-arginine
